SOX17: innate immunity interactions
Curated in InnateDB. Organism: Homo sapiens.

SOX17 physically interacts with CTNNB1 (physical interaction). coimmunoprecipitation, epithelial cell, colorectal adenocarcinoma cell, PMID 15163629